# apolipoprotein L
KEGG ortholog K14480
Symbol: APOL

[Diseases]
- Schizophrenia (H01649)

[Functional classification]
- KEGG Orthology (KO) > Not Included in Pathway or Brite > Unclassified: signaling and cellular processes > Signaling proteins

[Genes in model organisms]
- Homo sapiens (human): APOL2, APOL6, APOL5, APOL4, APOL3
- Mus musculus (house mouse): Apol7c, Apol9a, Apol8, Apol10a, Apol7b, Apol10b, Apol11b, Apol11a, Apol7e, Apol9b, Apol6, Apol7a
- Rattus norvegicus (rat): 120093819, Apol11a, Apol3l1, Apol2, Apol7bl1, Apol9a
- Danio rerio (zebrafish): apold1b, apol1, apol

[References]
- Page NM et al. The human apolipoprotein L gene cluster: identification, classification, and sites of distribution. Genomics 74:71-8 (2001) doi:10.1006/geno.2001.6534
